Drug: Lipegfilgrastim (USAN)
KEGG drug D10242
Also called: Lonquex (TN)

## Properties
- Formula: C866H1372N226O258So. (C2H4O)n
- Type: Peptide
- Sequence: MTPLGPASSL PQSFLLKCLE QVRKIQGDGA ALQEKLCATY KLCHPEELVL LGHSLGIPWA PLSSCPSQAL QLAGCLSQLH SGLFLYQGLL QALEGISPEL GPTLDTLQLD VADFATTIWQ QMEELGMAPA LQPTQGAMPA FASAFQRRAG GVLVASHLQS FLEVSYRVLR HLAQP

## Efficacy
- Antineutropenic, Hematopoietic stimulant, Granulocyte colony stimulating factor (G-CSF)

## Targets
- CSF3R (GCSFR, CD114)

## Pathways of the targets
- Cytokine-cytokine receptor interaction (hsa04060)
- PI3K-Akt signaling pathway (hsa04151)
- JAK-STAT signaling pathway (hsa04630)
- Hematopoietic cell lineage (hsa04640)
- Pathways in cancer (hsa05200)

## Class
- Immunological agent
- DG01753  Colony stimulating factor
- DG01781  Granulocyte colony stimulating factor (G-CSF)

## Classification
- Anatomical Therapeutic Chemical (ATC) classification > L ANTINEOPLASTIC AND IMMUNOMODULATING AGENTS > L03 IMMUNOSTIMULANTS > L03A IMMUNOSTIMULANTS > L03AA Colony stimulating factors > L03AA14 Lipegfilgrastim
- Drug groups > Immunological agent > DG01753  Colony stimulating factor > DG01781  Granulocyte colony stimulating factor (G-CSF)
- Target-based classification of drugs > Signaling molecules and receptors > Cytokine receptors > CSF and other factor receptors > CSF3R (GCSFR, CD114)
- New drug approvals in Europe [br08329.html] > European public assessment reports (EPAR) authorised medicine

## Comment
- glycosylated and pegylated G-CSF
- ATC code: L03AA14

## Cross-references
- CAS: 1117844-87-7
- PubChem: 163312273
